Pathway: UMP biosynthesis via salvage pathway
Organism: Thermus thermophilus (strain ATCC 27634 / DSM 579 / HB8)

Class: Pyrimidine metabolism

Sub-pathway: UMP from uracil
Step 1 of 1: Uracil phosphoribosyltransferase, gene upp (TTHA1312), UniProt Q5SIQ7, EC 2.4.2.9
  UMP + diphosphate = 5-phospho-alpha-D-ribose 1-diphosphate + uracil [RHEA:13017]
  Cofactors: Mg(2+)
  Regulation: Allosterically activated by GTP.
  Function: Catalyzes the conversion of uracil and 5-phospho-alpha-D-ribose 1-diphosphate (PRPP) to UMP and diphosphate.
  Evidence for the pathway: by sequence model

Sub-pathway: UMP from uridine
Step 1 of 1: Uridine kinase, gene udk (TTHA0578), UniProt Q5SKR5, EC 2.7.1.48
  uridine + ATP = UMP + ADP + H(+) [RHEA:16825]
  cytidine + ATP = CMP + ADP + H(+) [RHEA:24674]
  Location: Cytoplasm
  Evidence for the pathway: by sequence model
